Organism: Bacillus thuringiensis (strain Al Hakam)

Member: Putative 8-amino-7-oxononanoate synthase, gene bioF (BALH_3733), UniProt A0RIB9, EC 2.3.1.47
  6-carboxyhexanoyl-[ACP] + L-alanine + H(+) = (8S)-8-amino-7-oxononanoate + holo-[ACP] + CO2 [RHEA:42288]
  Cofactors: pyridoxal 5'-phosphate
  Function: Catalyzes the decarboxylative condensation of pimeloyl-[acyl-carrier protein] and L-alanine to produce 8-amino-7-oxononanoate (AON), [acyl-carrier protein], and carbon dioxide.

Sub-pathway: biotin from 7,8-diaminononanoate
Step 1 of 2: ATP-dependent dethiobiotin synthetase BioD, gene bioD (BALH_3734), UniProt A0RIC0, EC 6.3.3.3
  (7R,8S)-7,8-diammoniononanoate + CO2 + ATP = (4R,5S)-dethiobiotin + ADP + phosphate + 3 H(+) [RHEA:15805]
  Cofactors: Mg(2+)
  Location: Cytoplasm
  Evidence for the pathway: by sequence model
Step 2 of 2: Biotin synthase, gene bioB (BALH_3730), UniProt A0RIB6, EC 2.8.1.6
  (4R,5S)-dethiobiotin + (sulfur carrier)-SH + 2 reduced [2Fe-2S]-[ferredoxin] + 2 S-adenosyl-L-methionine = (sulfur carrier)-H + biotin + 2 5'-deoxyadenosine + 2 L-methionine + 2 oxidized [2Fe-2S]-[ferredoxin] [RHEA:22060]
  Cofactors: [4Fe-4S] cluster, [2Fe-2S] cluster
  Evidence for the pathway: by sequence model

Pathway: biotin biosynthesis (cofactor biosynthesis) in Bacillus thuringiensis (strain Al Hakam).
